Kinetic measurements of one enzymatic reaction
Bacillus subtilis: serine-type D-Ala-D-Ala carboxypeptidase (EC 3.4.16.4). Source: Kinetic evidence for an acyl-enzyme intermediate in D-alanine carboxypeptidases of Bacillus subtilis and Bacillus stearothermophilus (PMID 404297).
  forward direction; pH 7.7, 25 °C; concentration(Nalpha,Nepsilon-Diacetyl-L-Lys-D-Ala-D-Ala) 2.3e-05 M, Vmax 2.667e-05 mol s^-1 g^-1, Km(Nalpha,Nepsilon-Diacetyl-L-Lys-D-Ala-D-Ala) 0.00055 M
Enterococcus hirae: serine-type D-Ala-D-Ala carboxypeptidase (EC 3.4.16.4).
  forward direction; pH 6, 37 °C; Km(Nalpha,Nepsilon-Diacetyl-L-Lys-D-Ala-D-Ala) 0.0038 M, concentration(Nalpha,Nepsilon-Diacetyl-L-Lys-D-Ala-D-Ala) 0.003 M
Escherichia coli: Acting on peptide bonds (peptide hydrolases) (EC 3.4), ampH (P0AD70). Source: AmpH, a bifunctional DD-endopeptidase and DD-carboxypeptidase of Escherichia coli (PMID 22001512).
  forward direction
Geobacillus stearothermophilus: serine-type D-Ala-D-Ala carboxypeptidase (EC 3.4.16.4), dacA (Q05523). Source: Kinetic evidence for an acyl-enzyme intermediate in D-alanine carboxypeptidases of Bacillus subtilis and Bacillus stearothermophilus (PMID 404297).
  forward direction; pH 7.7, 25 °C; concentration(Nalpha,Nepsilon-Diacetyl-L-Lys-D-Ala-D-Ala) 2.3e-05 M, Vmax 7.7e-07 mol s^-1 g^-1, Km(Nalpha,Nepsilon-Diacetyl-L-Lys-D-Ala-D-Ala) 0.00025 M

Reaction: H2O + Nalpha,Nepsilon-Diacetyl-L-Lys-D-Ala-D-Ala <-> D-Alanine + Nalpha,Nepsilon-Diacetyl-L-Lys-D-Ala (SABIO-RK)